Published model iSS724: genome-scale metabolic model of an organism that the file does not name

The model has 1616 reactions, 1295 metabolites and 0 genes. Metabolites by compartment: cytoplasm 1174, extracellular 121.
The model file names no subsystems; reactions are grouped by the subsystem or pathway that their identifiers have in BiGG, VMH, KEGG or MetaCyc, so a group may be only a fragment of its pathway.

Subsystems (reactions, genes):
- Reactions with no subsystem: 1304, 0
- Transport: 150, 0
- Exchange and demand reactions: 122, 0
- Glycine, serine and threonine metabolism: 4, 0
- Sphingolipid metabolism: 4, 0
- Folate Metabolism: 3, 0
- Cofactor and Prosthetic Group Biosynthesis: 3, 0
- ROS Detoxification: 2, 0
- Glycolysis / Gluconeogenesis: 2, 0
- Valine, leucine and isoleucine degradation: 2, 0
- Purine and Pyrimidine Biosynthesis: 2, 0
- Cholesterol metabolism: 1, 0
- Lysine degradation: 1, 0
- Vitamins and Cofactor Biosynthesis: 1, 0
- Tetrahydrobiopterin: 1, 0
- NAD Metabolism: 1, 0
- Alternate Carbon Metabolism: 1, 0
- Cell Wall/Membrane/Envelope Metabolism: 1, 0
- Cysteine metabolism;Sulfur metabolism: 1, 0
- Citric Acid Cycle: 1, 0
- Fructose and mannose metabolism: 1, 0
- Cholesterol degradation: 1, 0
- Galactose metabolism: 1, 0
- Membrane Metabolism: 1, 0
- Arginine and proline metabolism: 1, 0
- Histidine metabolism: 1, 0
- Pentose phosphate pathway: 1, 0
- Tyrosine metabolism: 1, 0
- Glutamate metabolism: 1, 0

Biomass reaction BIOMASS: 5e-05 ACCOA + 0.457 ALA + 0.045 AMP + 0.0085 ANA + 0.296 ARG + 0.226 ASN + 0.282 ASP + 0.019 CHOL + 0.003 CL + 5.6e-05 COA + 0.033 CTP + 0.093 CYS + 0.01 dCTP + 0.01 dGTP + 0.014 DTTP + 0.014 Datp + 1e-05 FAD + 0.257 GLN + 0.307 GLU + 0.279 GLYCOGEN + 0.426 GLY + 0.03 GTP + 43.153 H2O + 0.107 HIS + 0.25 ILE + 0.444 LEU + 0.446 LYS + 0.116 MET + 0.05 MTHF + 5e-05 NADH + 0.0004 NADPH + 0.00013 NADP + 0.00215 NAD + 0.07 PC + 0.027 PE + 0.001 PG + 0.181 PHE + 0.01 PINS + 0.276 PRO + 0.003 PS + 0.035 PTRSC + 0.332 SER + 0.008 SM + 0.007 SPRMD + 3e-06 SUCCOA + 0.29 THR + 0.03 TRP + 0.138 TYR + 0.045 UTP + 0.319 VAL + 43.153 ATP C10H12N5O13P3 => 43.153 ADP + BIOMASS + 43.153 H + 43.153 PI